MNXR174502: N-carbamoyl-D-amino-acid hydrolase

Reaction: CO2 + D-Amino-Acids + NH4(+) = N-Carbamoyl-D-Amino-Acids + H2O
Not balanced or not checked.
Compounds:
- CO2 (MNXM13; chebi:16526), CO2, charge 0, SMILES O=C=O
- D-Amino-Acids (MNXM507461; seedM:cpd26810), C2H4NO2*, charge 0, SMILES [*][C@@H]([NH3+])C(=O)[O-]
- NH4(+) (MNXM729302; chebi:28938), H4N, charge 1, SMILES [H][N+]([H])([H])[H]
- N-Carbamoyl-D-Amino-Acids (MNXM587527; seedM:cpd27591), C3H4N2O3*, charge -1, SMILES [*][C@@H](NC(N)=O)C(=O)[O-]
- H2O (WATER; mnx:WATER), H2O, charge 0, SMILES [H]O[H]
EC numbers: 3.5.1.77 (N-carbamoyl-D-amino-acid hydrolase)

The same reaction in each source database:
- ModelSEED rxn18169 (N-carbamoyl-D-amino-acid hydrolase; 3.5.1.77-RXN.c; D-N-carbamoylase; N-carbamoyl-D-amino acid hydrolase; N-carbamoyl-D-amino-acid amidohydrolase; N-carbamoylase (ambiguous)): H2O + 2 H+ + N-Carbamoyl-D-Amino-Acids = CO2 + NH3 + D-Amino-Acids
- ModelSEED rxn46337: H2O + 2 H+ + N-Carbamoyl-D-Amino-Acids = CO2 + NH4+ + D-Amino-Acids
